FMN - Pasteurellales
Pasteurellales, RegPrecise 3

Biological process: Riboflavin biosynthesis
Effector: Flavin mononucleotide
Regulator family: RF00050
Regulator type: RNA regulatory element
Genomes: Haemophilus influenzae Rd KW20 (1 genes); Mannheimia succiniciproducens MBEL55E (1 genes); Haemophilus somnus 2336 (1 genes); Haemophilus ducreyi 35000HP (4 genes); Pasteurella multocida subsp. multocida str. Pm70 (1 genes); Actinobacillus succinogenes 130Z (1 genes); Actinobacillus pleuropneumoniae serovar 7 str. AP76 (4 genes); Haemophilus parasuis SH0165 (4 genes); Aggregatibacter aphrophilus NJ8700 (1 genes)

Regulated gene orthologs, most conserved first:
- ribB (3,4-dihydroxy-2-butanone 4-phosphate synthase): 6 of 9 genomes (HI0764, MS0172, HSM_1983, PM1385, Asuc_0488, NT05HA_1865)
- ribD (Diaminohydroxyphosphoribosylaminopyrimidine deaminase (EC 3.5.4.26) / 5-amino-6-(5-phosphoribosylamino)uracil reductase (EC 1.1.1.193)): 3 of 9 genomes (HD1161, APP7_0406, HAPS_1134)
- ribE (Riboflavin synthase alpha chain (EC 2.5.1.9)): 3 of 9 genomes (HD1162, APP7_0407, HAPS_1135)
- ribBA (3,4-dihydroxy-2-butanone 4-phosphate synthase / GTP cyclohydrolase II (EC 3.5.4.25)): 3 of 9 genomes (HD1163, APP7_0408, HAPS_1136)
- ribH (6,7-dimethyl-8-ribityllumazine synthase (EC 2.5.1.9)): 3 of 9 genomes (HD1165, APP7_0409, HAPS_1137)
